Pathway: UDP-N-acetyl-alpha-D-glucosamine biosynthesis
Organism: Geobacter sulfurreducens (strain ATCC 51573 / DSM 12127 / PCA)

Class: Nucleotide-sugar biosynthesis

Sub-pathway: N-acetyl-alpha-D-glucosamine 1-phosphate from alpha-D-glucosamine 6-phosphate (route II)
Step 2 of 2: Bifunctional protein GlmU, gene glmU (GSU0271), UniProt Q74GH5, EC 2.7.7.23, 2.3.1.157
  alpha-D-glucosamine 1-phosphate + acetyl-CoA = N-acetyl-alpha-D-glucosamine 1-phosphate + CoA + H(+) [RHEA:13725]
  N-acetyl-alpha-D-glucosamine 1-phosphate + UTP + H(+) = UDP-N-acetyl-alpha-D-glucosamine + diphosphate [RHEA:13509]
  Cofactors: Mg(2+)
  Location: Cytoplasm
  Function: Catalyzes the last two sequential reactions in the de novo biosynthetic pathway for UDP-N-acetylglucosamine (UDP-GlcNAc). The C-terminal domain catalyzes the transfer of acetyl group from acetyl coenzyme A to glucosamine-1-phosphate (GlcN-1-P) to produce N-acetylglucosamine-1-phosphate (GlcNAc-1-P), which is converted into UDP-GlcNAc by the transfer of uridine 5-monophosphate (from uridine 5-triphosphate), a reaction catalyzed by the N-terminal domain.
  Evidence for the pathway: by sequence model

Sub-pathway: UDP-N-acetyl-alpha-D-glucosamine from N-acetyl-alpha-D-glucosamine 1-phosphate
Step 1 of 1: Bifunctional protein GlmU, gene glmU (GSU0271), UniProt Q74GH5, EC 2.7.7.23, 2.3.1.157
  alpha-D-glucosamine 1-phosphate + acetyl-CoA = N-acetyl-alpha-D-glucosamine 1-phosphate + CoA + H(+) [RHEA:13725]
  N-acetyl-alpha-D-glucosamine 1-phosphate + UTP + H(+) = UDP-N-acetyl-alpha-D-glucosamine + diphosphate [RHEA:13509]
  Cofactors: Mg(2+)
  Location: Cytoplasm
  Evidence for the pathway: by sequence model
